Pathway figure: Nrf2-Related Therapeutic Effects of Curcumin in Different Disorders
Paper: Nrf2-Related Therapeutic Effects of Curcumin in Different Disorders. Soudeh Ghafouri-Fard, et al. Biomolecules. 2022 Jan;12(1):82. PMC8773597, F2
Possible Homo sapiens genes, matched automatically to the figure's text: BID, BAX, NLRP3, BCL2, CAT, MTOR, KEAP1

Caption: Oxidative stress formed by a number of disorders or external factors such as chemical drugs, heat stress, and so on could induce both extrinsic and intrinsic apoptotic pathways []. However, during abnormal conditions, endoplasmic reticulum (ER) stress could also activate the intrinsic apoptotic pathway [], leading to cell death. On the other hand, disruption of Bax/Bcl-2 balance by mitochondrial dysfunction leads to ROS elevation []. Afterward, ROS activate the NF-κB signaling pathway, subsequently increasing the release of inflammatory cytokines. Interestingly, antioxidant sources-such as curcumin-could decrease ROS production and cell death rate, finally. In this regard, curcumin via activating the Nrf2 pathway could increase the levels of cellular antioxidants [,], such as SOD, GPx, and CAT, and by activating the expression of HO-1 (Heme Oxygenase-1), as an Nrf2-regulated gene which is involved in the prevention of vascular inflammation, could directly or indirectly decrease the generation of ROS as well as inflammation [,]. On the one hand, it has been reported that curcumin via activating the ERK and MAPK could ease the oxidative damage [,].
